Reaction: Diacylglyceryl-2-aminoethylphosphonate <-> Diacylglyceryl-N-trimethyl-2-aminoethylphosphonate (SABIO-RK)